Fragile X tremor/ataxia syndrome
KEGG disease H01731
Category: Chromosomal abnormality

Fragile X tremor/ataxia syndrome (FXTAS) is a neurodegenerative disorder affecting carriers of premutation CGG repeat expansions (range: 55-200) in the fragile X mental retardation 1 (FMR1) gene. Common manifestations of FXTAS are progressive intention tremor, cerebellar gait ataxia, parkinsonism, working memory impairment, and frontal executive dysfunction. FXTAS occurs predominantly in men over age 50 years.

## Genes
  FMR1 (fragile X messenger ribonucleoprotein 1)

## Pathways
  Nucleocytoplasmic transport (hsa03013)

## Classification
  Human diseases in ICD-11 classification > 20 Developmental anomalies > Chromosomal anomalies, excluding gene mutations > Sex chromosome anomalies > LD55  Fragile X chromosome

## Comment
  See also H00465 Fragile X syndrome (FXS).
  (FXR) Full mutation expansions (>200 CGG repeats)
  (FXTAS) Smaller expansions in the premutation range (55-200 CGG repeats)

## Cross-references
  ICD-11: LD55
  ICD-10: Q99.2
  MeSH: C564105
  OMIM: 300623

## References
  Leehey MA et al. FMR1 CGG repeat length predicts motor dysfunction in premutation carriers. Neurology 70:1397-402 (2008) doi:10.1212/01.wnl.0000281692.98200.f5
  Niu YQ et al. Parkinsonism in fragile X-associated tremor/ataxia syndrome (FXTAS): revisited. Parkinsonism Relat Disord 20:456-9 (2014) doi:10.1016/j.parkreldis.2014.01.006
